UDP-N-glycolylmuramoyl-L-alanyl-D-glutamate (cpd16058) in ModelSEED biochemistry

formula C28H39N5O24P2, charge -4, mass 891.0

BiGG ugmag

Formed in:
- ATP + D-Glutamate + UDP-N-glycolylmuramoyl-L-alanine <=> ADP + Phosphate + H+ + UDP-N-glycolylmuramoyl-L-alanyl-D-glutamate (rxn10773)
Consumed in:
- ATP + meso-2,6-Diaminopimelate + UDP-N-glycolylmuramoyl-L-alanyl-D-glutamate <=> ADP + Phosphate + H+ + UDP-N-glycolylmuramoyl-L-alanyl-D-gamma-glutamyl-meso-2,6-diaminopimelate (rxn10774)